# AMOTL2 (angiomotin like 2)

Organism: Homo sapiens
Source: PhosphoSitePlus regulatory sites

Modified sites with a known effect (5):
- Y107 phosphorylation: KGEELPTyEEAKAHS | function: molecular association, regulation | process: signaling pathway regulation | protein binding: Src (induced) | note: activation of Ras/Raf/Erk pathway | PMID 21937427
- S159 phosphorylation: HGHVRSLsERLLQLS | function: phosphorylation | note: YAP phosphorylation | PMID 24225952
- K347 ubiquitylation: EKAGRIEkLESEIQR | function: molecular association, regulation; phosphorylation | process: cell growth, inhibited; cell motility, inhibited; transcription, inhibited | protein binding: YAP1 (induced); LATS2 (induced) | PMID 26598551
- K408 ubiquitylation: ANRRLASkTQEAQAG | function: molecular association, regulation; phosphorylation | process: cell growth, inhibited; cell motility, inhibited; transcription, inhibited | protein binding: YAP1 (induced); LATS2 (induced) | PMID 26598551
- S759 phosphorylation: SSSQRAAsLDSVATS | function: molecular association, regulation | process: cell motility, induced; cell growth, induced; transcription, induced | protein binding: YAP1 (disrupted) | PMID 25998128

Protein type: Cell adhesion
UniProt: Q9Y2J4
